Yindan Jiedu granules exhibit anti-inflammatory effect in patients with novel Coronavirus disease (COVID-19) by suppressing the NFKB signaling pathway
Yindan Jiedu granules exhibit anti-inflammatory effect in patients with novel Coronavirus disease (COVID-19) by suppressing the NF-κB signaling pathway. Ying Feng, et al. Phytomedicine. 2022 Jan;95:153784-153784. PMC8484181, F1

Graphical abstract. Part 1 is the clinical research, details of which can be found in . Part 2 is the flowchart of the network pharmacology research and experiments.
